Regulon: Zur regulon
Species: Oceanospirillum sp. MED92
Database: RegPrecise 3
Biological process: Zinc homeostasis
Effector: Zinc ion, (Zn2+)
Regulator family: FUR
Regulator locus tag: MED92_05843
Regulog: Zur - Oceanospirillales/Alteromonadales
Regulator type: Transcription factor
Regulation mode: repressor
Size: 9 genes in 6 operons
Method: comparative genomics reconstruction; positions are relative to the first gene's start codon

Regulated operons:
- pyrC2-can. Sites: TAAATGTTATACCATAACAATAT at -152 (score 5.7); TAATTGCTATATTATAACATTGC at -49 (score 5.5). Genes: pyrC2 (MED92_02993): Dihydroorotase (EC 3.5.2.3); can (MED92_02988): Carbonic anhydrase (EC 4.2.1.1).
- znuA. Site: TTTGTGTTATATTGTAACTTTAA at -38 (score 5.7). Genes: znuA (MED92_05848): Zinc ABC transporter, periplasmic-binding protein ZnuA.
- zur-znuC-znuB. Site: TTAAAGTTACAATATAACACAAA at -43 (score 5.6). Genes: zur (MED92_05843): Zinc uptake regulation protein ZUR; znuC (MED92_05838): Zinc ABC transporter, ATP-binding protein ZnuC; znuB (MED92_05833): Zinc ABC transporter, inner membrane permease protein ZnuB.
- MED92_02998. Sites: GCAATGTTATAATATAGCAATTA at -138 (score 5.3); ATATTGTTATGGTATAACATTTA at -35 (score 5.9). Genes: MED92_02998: ribosomal protein, L31P family protein.
- zbp. Site: TTGTTGTTATATTATAACTTTTA at -28 (score 5.7). Genes: zbp (MED92_15318): Predicted zinc-binding protein.
- PF08856. Sites: TTAAAGTTATGTTATATTGTATC at -49 (score 5.1); GTTATGTTATATTGTATCTTTTT at -44 (score 5.7). Genes: PF08856 (MED92_08311): hypothetical protein.
